Gnrh1
Organism: Mus musculus
Protein name: Progonadoliberin-1

Receptors in cell-cell communication lists:
- Gnrhr (Gonadotropin-releasing hormone receptor): listed by Baccin 2020, Cain 2020, CellChatDB v2, CellTalkDB, ConnectomeDB2025, LIANA mouse consensus, NicheNet v1, OmniPath ligrecextra, Skelly 2018, Yuzwa 2016; GNRH signalling; secreted signaling; inferred from the human pair; stimulation; secreted ligand; curators' verdict: not expressed; PMID 19640273, 7915716, 18708085, 17452338, 17095587, 26398856, 9414473, 4930860, 414473, 11726197, 26774084
- Adra1a (Alpha-1A adrenergic receptor): listed by NicheNet v1; predicted
- Adra1b (Alpha-1B adrenergic receptor): listed by NicheNet v1; predicted
- Adra1d (Alpha-1D adrenergic receptor): listed by NicheNet v1; predicted
- Agtr1a (Type-1 angiotensin II receptor A): listed by NicheNet v1; predicted
- Avpr1a (Vasopressin V1a receptor): listed by NicheNet v1; predicted
- Avpr1b (Vasopressin V1b receptor): listed by NicheNet v1; predicted
- Bdkrb1 (B1 bradykinin receptor): listed by NicheNet v1; predicted
- Bdkrb2 (B2 bradykinin receptor): listed by NicheNet v1; predicted
- Casr (Extracellular calcium-sensing receptor): listed by NicheNet v1; predicted
- Cckar (Cholecystokinin receptor type A): listed by NicheNet v1; predicted
- Cckbr (Gastrin/cholecystokinin type B receptor): listed by NicheNet v1; predicted
- Chrm1 (Muscarinic acetylcholine receptor M1): listed by NicheNet v1; predicted
- Chrm3 (Muscarinic acetylcholine receptor M3): listed by NicheNet v1; predicted
- Chrm5 (Muscarinic acetylcholine receptor M5): listed by NicheNet v1; predicted
- Cysltr1 (Cysteinyl leukotriene receptor 1): listed by NicheNet v1; predicted
- Cysltr2 (Cysteinyl leukotriene receptor 2): listed by NicheNet v1; predicted
- Ednra (Endothelin-1 receptor): listed by NicheNet v1; predicted
- Ednrb (Endothelin receptor type B): listed by NicheNet v1; predicted
- F2r (Proteinase-activated receptor 1): listed by NicheNet v1; predicted
- F2rl1 (Proteinase-activated receptor 2): listed by NicheNet v1; predicted
- F2rl2 (Proteinase-activated receptor 3): listed by NicheNet v1; predicted
- F2rl3 (Proteinase-activated receptor 4): listed by NicheNet v1; predicted
- Ffar1 (Free fatty acid receptor 1): listed by NicheNet v1; predicted
- Ffar2 (Free fatty acid receptor 2): listed by NicheNet v1; predicted
- Ffar3 (Free fatty acid receptor 3): listed by NicheNet v1; predicted
- Fpr2 (Formyl peptide receptor 2): listed by NicheNet v1; predicted
- Gcgr (Glucagon receptor): listed by NicheNet v1; predicted
- Ghsr (Growth hormone secretagogue receptor type 1): listed by NicheNet v1; predicted
- Gpr132 (Probable G protein-coupled receptor 132): listed by NicheNet v1; predicted
- Gpr17 (Uracil nucleotide/cysteinyl leukotriene receptor): listed by NicheNet v1; predicted
- Gpr4 (G protein-coupled receptor 4): listed by NicheNet v1; predicted
- Gpr65 (G protein-coupled receptor 65): listed by NicheNet v1; predicted
- Gpr68 (G protein-coupled receptor 68): listed by NicheNet v1; predicted
- Gprc6a (G protein-coupled receptor family C group 6 member A): listed by NicheNet v1; predicted
- Grm1 (Metabotropic glutamate receptor 1): listed by NicheNet v1; predicted
- Grm5 (Metabotropic glutamate receptor 5): listed by NicheNet v1; predicted
- Grpr (Gastrin-releasing peptide receptor): listed by NicheNet v1; predicted
- Hcrtr1 (Orexin/Hypocretin receptor type 1): listed by NicheNet v1; predicted
- Hcrtr2 (Orexin receptor type 2): listed by NicheNet v1; predicted
- Hrh1 (Histamine H1 receptor): listed by NicheNet v1; predicted
- Htr2a (5-hydroxytryptamine receptor 2A): listed by NicheNet v1; predicted
- Htr2b (5-hydroxytryptamine receptor 2B): listed by NicheNet v1; predicted
- Htr2c (5-hydroxytryptamine receptor 2C): listed by NicheNet v1; predicted
- Kiss1r (KiSS-1 receptor): listed by NicheNet v1; predicted
- Lpar1 (Lysophosphatidic acid receptor 1): listed by NicheNet v1; predicted
- Lpar2 (Lysophosphatidic acid receptor 2): listed by NicheNet v1; predicted
- Lpar3 (Lysophosphatidic acid receptor 3): listed by NicheNet v1; predicted
- Lpar4 (Lysophosphatidic acid receptor 4): listed by NicheNet v1; predicted
- Lpar5 (Lysophosphatidic acid receptor 5): listed by NicheNet v1; predicted
- Lpar6 (Lysophosphatidic acid receptor 6): listed by NicheNet v1; predicted
- Ltb4r1: listed by NicheNet v1; predicted
- Ltb4r2 (Leukotriene B4 receptor 2): listed by NicheNet v1; predicted
- Mchr1 (Melanin-concentrating hormone receptor 1): listed by NicheNet v1; predicted
- Nmbr (Neuromedin-B receptor): listed by NicheNet v1; predicted
- Nmur1 (Neuromedin-U receptor 1): listed by NicheNet v1; predicted
- Nmur2 (Neuromedin-U receptor 2): listed by NicheNet v1; predicted
- Npffr1: listed by NicheNet v1; predicted
- Npffr2 (Neuropeptide FF receptor 2): listed by NicheNet v1; predicted
- Npsr1 (Neuropeptide S receptor): listed by NicheNet v1; predicted
- Ntsr1 (Neurotensin receptor type 1): listed by NicheNet v1; predicted
- Ntsr2 (Neurotensin receptor type 2): listed by NicheNet v1; predicted
- Opn4 (Melanopsin): listed by NicheNet v1; predicted
- Oxtr (Oxytocin receptor): listed by NicheNet v1; predicted
- P2ry1 (P2Y purinoceptor 1): listed by NicheNet v1; predicted
- P2ry10 (Putative P2Y purinoceptor 10): listed by NicheNet v1; predicted
- P2ry2 (P2Y purinoceptor 2): listed by NicheNet v1; predicted
- P2ry6 (P2Y purinoceptor 6): listed by NicheNet v1; predicted
- Prokr1 (Prokineticin receptor 1): listed by NicheNet v1; predicted
- Prokr2 (Prokineticin receptor 2): listed by NicheNet v1; predicted
- Ptafr (Platelet-activating factor receptor): listed by NicheNet v1; predicted
- Ptger1 (Prostaglandin E2 receptor EP1 subtype): listed by NicheNet v1; predicted
- Ptgfr (Prostaglandin F2-alpha receptor): listed by NicheNet v1; predicted
- Qrfpr (Pyroglutamylated RF-amide peptide receptor): listed by NicheNet v1; predicted
- Tacr1 (Substance-P receptor): listed by NicheNet v1; predicted
- Tacr2 (Substance-K receptor): listed by NicheNet v1; predicted
- Tacr3 (Neuromedin-K receptor): listed by NicheNet v1; predicted
- Tbxa2r (Thromboxane A2 receptor): listed by NicheNet v1; predicted
- Trhr (Thyrotropin-releasing hormone receptor): listed by NicheNet v1; predicted
- Uts2r (Urotensin-2 receptor): listed by NicheNet v1; predicted
- Xcr1 (Chemokine XC receptor 1): listed by NicheNet v1; predicted